# Aggregatibacter aphrophilus infection
KEGG disease H01068
Category: Bacterial infectious disease

Aggregatibacter aphrophilus (formerly Haemophilus aphrophilus) is a capnophilic, fermentative, non-motile, gram-negative coccobacillus, that is part of the indigenous microbiota of the human oropharynx. Infections with this bacterium are infrequent. It has mainly been associated with endocarditis, brain abscesses, vertebral osteomyelitis, and bacteremia.

[Pathogens]
Aggregatibacter aphrophilus

[Classification]
Genome-based classification of infectious diseases > Bacterial infections > Infections caused by other gamma proteobacteria

[Comment]
Resistance to ampicillin, cefuroxime, ceftazidime and cefotaxime has been reported, with clinical failure of treatment with third-generation cephalosporins.

[References]
Albritton WL. Infections due to Haemophilus species other than H. influenzae. Annu Rev Microbiol 36:199-216 (1982) PMID:6816135
Colson P et al. Vertebral infections caused by Haemophilus aphrophilus: case report and review. Clin Microbiol Infect 7:107-13 (2001) doi:10.1046/j.1469-0691.2001.00208.x
Wilson CM et al. Haemophilus paraphrophilus vertebral osteomyelitis. Med J Aust 160:512-4 (1994) PMID:8170429
Papasian CJ et al. Haemophilus paraphrophilus brain abscess. Diagn Microbiol Infect Dis 7:205-9 (1987) PMID:3308306
Coll-Vinent B et al. Haemophilus paraphrophilus endocarditis: case report and review. Clin Infect Dis 20:1381-3 (1995) PMID:7620027
